Organism: Homo sapiens

Regulation collected from pathway and interaction resources:
1. AR (Androgen receptor) regulates transcription of [this gene product] [HTRIdb; PMID 20610535]
2. FOXP3 (Forkhead box protein P3) regulates transcription of [this gene product] [HTRIdb; PMID 20554955]
3. GLI1 (Transcription activator GLI1) induces transcription of [this gene product] [TFactS; PMID 19095649]
4. MYC (Myc proto-oncogene protein) induces transcription of [this gene product] [DoRothEA-A, HTRI, HTRIdb, RegNetwork, TRED, DoRothEA confidence A; PMID 12747840]

Intercellular roles and location: intracellular

Target: PRDM8
Identifier: Q9NQV8
Protein name: PR domain zinc finger protein 8